Pathway: glycolysis
Organism: Campylobacter jejuni subsp. jejuni serotype O:6 (strain 81116 / NCTC 11828)

Class: Carbohydrate degradation

Sub-pathway: pyruvate from D-glyceraldehyde 3-phosphate
Step 2 of 5: Phosphoglycerate kinase, gene pgk (C8J_1316), UniProt A8FN77, EC 2.7.2.3
  (2R)-3-phosphoglycerate + ATP = (2R)-3-phospho-glyceroyl phosphate + ADP [RHEA:14801]
  Location: Cytoplasm
  Evidence for the pathway: by sequence model
Step 3 of 5: 2,3-bisphosphoglycerate-independent phosphoglycerate mutase, gene gpmI (C8J_0409), UniProt A8FKM1, EC 5.4.2.12
  (2R)-2-phosphoglycerate = (2R)-3-phosphoglycerate [RHEA:15901]
  Cofactors: Mn(2+)
  Function: Catalyzes the interconversion of 2-phosphoglycerate and 3-phosphoglycerate.
  Evidence for the pathway: by sequence model
Step 4 of 5: Enolase, gene eno (C8J_1573), UniProt A8FNY3, EC 4.2.1.11
  (2R)-2-phosphoglycerate = phosphoenolpyruvate + H2O [RHEA:10164]
  Cofactors: Mg(2+)
  Location: Cytoplasm. Secreted. Cell surface
  Function: Catalyzes the reversible conversion of 2-phosphoglycerate (2-PG) into phosphoenolpyruvate (PEP). It is essential for the degradation of carbohydrates via glycolysis.
  Evidence for the pathway: by sequence model
